Methylglyoxal Metabolism in Escherichia coli DH1
Subsystem of iECDH1ME8569_1439, a genome-scale metabolic model of Escherichia coli DH1. It holds 9 reactions and 8 genes.
The model file names no subsystems; reactions are grouped by the subsystem or pathway that their identifiers have in BiGG, VMH, KEGG or MetaCyc, so a group may be only a fragment of its pathway.

- Aminoacetone + H2O + O2 → Hydrogen peroxide + Methylglyoxal + Ammonium in the cytosol. Aminoacetone:oxygen oxidoreductase(deaminating)(flavin-containing) (EC 1.4.3.4, 1.4.3.21, 1.4.3.6), no gene assigned.
- H+ + Methylglyoxal + NADPH → Acetol cytosol + NADP+ in the cytosol. Aldose reductase (methylglyoxal) (EC 1.1.1.-), encoded by dkgA [ECDH1ME8569_2910] or dkgB [ECDH1ME8569_0195] or yeaE [ECDH1ME8569_1725] or yghZ [ECDH1ME8569_2901].
- H2O + Methylglyoxal → H+ + D-Lactate in the cytosol. Glyoxalase III (EC 4.2.1.130), no gene assigned.
- H+ + Methylglyoxal + NADH → D-Lactaldehyde + NAD+ in the cytosol. D-Lactaldehyde:NAD+ 1-oxidoreductase (EC 1.1.1.79, 1.1.1.78), encoded by gldA [ECDH1ME8569_3814].
- H+ + D-Lactaldehyde + NADH ⇌ (R)-Propane-1,2-diol + NAD+ in the cytosol. Lacaldehyde reductase (R-propane-1,2-diol forming) (EC 1.1.1.77), no gene assigned.
- H+ + Methylglyoxal + NADPH → L-Lactaldehyde + NADP+ in the cytosol. L-Lactaldehyde:NADP+ 1-oxidoreductase (EC 1.1.1.283, 1.2.1.49), no gene assigned.
- Reduced glutathione + Methylglyoxal → (R)-S-Lactoylglutathione in the cytosol. Lactoylglutathione lyase (EC 4.4.1.5), encoded by gloA [ECDH1ME8569_1595].
- H2O + (R)-S-Lactoylglutathione → Reduced glutathione + H+ + D-Lactate in the cytosol. Hydroxyacylglutathione hydrolase (EC 3.1.2.6), encoded by gloB [ECDH1ME8569_0200].
- Dihydroxyacetone phosphate → Methylglyoxal + Phosphate in the cytosol. Methylglyoxal synthase (EC 4.2.3.3), encoded by mgsA [ECDH1ME8569_0915].